MNXR176948: RXN-720.c

Reaction: H(+) + O2 + castasterone + NADPH = NADP(+) + brassinolide + H2O
Mass and charge balanced.
Compounds:
- H(+) (MNXM1; mnx:PROTON), H, charge 1, SMILES [H+]
- O2 (MNXM735438; chebi:15379), O2, charge 0, SMILES O=O
- castasterone (MNXM736443; chebi:23051), C28H48O5, charge 0, SMILES CC(C)[C@H](C)[C@@H](O)[C@H](O)[C@@H](C)[C@H]1CC[C@H]2[C@@H]3CC(=O)[C@H]4C[C@H](O)[C@H](O)C[C@]4(C)[C@H]3CC[C@]12C
- NADPH (MNXM738702; chebi:57783), C21H26N7O17P3, charge -4, SMILES NC(=O)C1=CN([C@@H]2O[C@H](COP(=O)([O-])OP(=O)([O-])OC[C@H]3O[C@@H](N4C=NC5=C4N=CN=C5N)[C@H](OP(=O)([O-])[O-])[C@@H]3O)[C@@H](O)[C@H]2O)C=CC1
- NADP(+) (MNXM5; chebi:58349), C21H25N7O17P3, charge -3, SMILES NC(=O)C1=CC=C[N+]([C@@H]2O[C@H](COP(=O)([O-])OP(=O)([O-])OC[C@H]3O[C@@H](N4C=NC5=C4N=CN=C5N)[C@H](OP(=O)([O-])[O-])[C@@H]3O)[C@@H](O)[C@H]2O)=C1
- brassinolide (MNXM739698; chebi:28277), C28H48O6, charge 0, SMILES CC(C)[C@H](C)[C@@H](O)[C@H](O)[C@@H](C)[C@H]1CC[C@H]2[C@@H]3COC(=O)[C@H]4C[C@H](O)[C@H](O)C[C@]4(C)[C@H]3CC[C@]12C
- H2O (WATER; mnx:WATER), H2O, charge 0, SMILES [H]O[H]
EC numbers: 1.14.13.-

The same reaction in each source database:
- ModelSEED rxn24258 (RXN-720.c): NADPH + O2 + H+ + Castasterone = H2O + NADP + Brassinolide
